Automatic matches of the figure's words to Homo sapiens gene names (unchecked): TP53, TP63, TP73, MYC, MTUS2, MTUS1, PTMS, HNF4A, CTNNB1, YAP1, TAFAZZIN, WWTR1

Caption: Synergistic therapeutic strategies targeting liquid–liquid phase separation. This illustration systematically outlines three categories of synergistic therapeutic strategies targeting LLPS, all aiming at disrupting pathogenic biomolecular condensates. Protein degradation technologies​ (left) utilize PROTACs and molecular glues to specifically recognize and clear core components of aberrant condensates (e.g., mutant p53 or c-Myc), dismantling the pathogenic condensates at their source. Direct intervention strategies​ (top) combine small molecule inhibitors (targeting LLPS-associated pathways like β-catenin/TCF and YAP/TAZ) with immune checkpoint inhibitors (e.g., anti-PD-L1). These act by directly disrupting hydrophobic interactions or modulating post-translational modifications to dissolve pathogenic condensates, while simultaneously enhancing anti-tumor immunity. Nano delivery systems​ (right) employ carriers such as liposomes and polymer nanoparticles to achieve precise drug delivery within the tumor microenvironment, improving efficacy and reducing toxicity. These three strategies, working in synergy (indicated by arrows), form a multi-dimensional therapeutic system targeting LLPS, offering a novel paradigm for overcoming tumor drug resistance
Paper: Targeting phase separation: a new strategy to disrupt the stromal-immune axis in colorectal cancer. Chenhao Fu, et al. Cell Commun Signal. 2026;24(NA). PMC13188713, F5
Pathway figure: Synergistic therapeutic strategies targeting liquid–liquid phase separation
